Complex: DLG4-DLGAP1-SHANK2 complex
Species: Rattus norvegicus
Database: CORUM
Cell line: brain
Purification: coimmunoprecipitation
Reference: PMID 10527873

Subunits (3):
- Dlg4 (discs large MAGUK scaffold protein 4): Disks large homolog 4
- Shank2 (SH3 and multiple ankyrin repeat domains 2): SH3 and multiple ankyrin repeat domains protein 2
- Dlgap1 (DLG associated protein 1): Disks large-associated protein 1
